Pathway: AMP biosynthesis via salvage pathway
Organism: Xanthomonas euvesicatoria pv. vesicatoria (strain 85-10) (Xanthomonas campestris pv. vesicatoria)

Class: Purine metabolism

Sub-pathway: AMP from ADP
Step 1 of 1: Adenylate kinase, gene adk (XCV3553), UniProt Q3BPM9, EC 2.7.4.3
  AMP + ATP = 2 ADP [RHEA:12973]
  Location: Cytoplasm
  Evidence for the pathway: by sequence model

Sub-pathway: AMP from adenine
Step 1 of 1: Adenine phosphoribosyltransferase, gene apt (XCV2588), UniProt Q3BSE4, EC 2.4.2.7
  AMP + diphosphate = 5-phospho-alpha-D-ribose 1-diphosphate + adenine [RHEA:16609]
  Location: Cytoplasm
  Function: Catalyzes a salvage reaction resulting in the formation of AMP, that is energically less costly than de novo synthesis.
  Evidence for the pathway: by sequence model
